Possible Homo sapiens genes, matched automatically to the figure's text: UFC1, CRBN, CCNF, FBXO11, FBXO28, FBXO31, FBXW11, KCTD13, KLHL7, KLHL15, RHOBTB2, ATXN3, OTUD7A, USP7, STAMBP, USP9X, USP18, USP22, USP27X, HERC1, CUL4B, CUL7, HACE1, CUL3, ITCH, IRF2BPL, LRSAM1, HECW2, HUWE1, MID2, NHLRC1, MID1, NEDD4L, MAGEL2, RNF125, PRKN, RNF170, RNF168, TRIM36, STUB1, RNF216, TRAF7, TRIM2, TRIM37, TRIP12, UBE3A, UBR7, PSMC3, PSMD12, PSMB1
Possible Mus musculus genes, matched automatically to the figure's text: Ufc1, Crbn, Ccnf, Fbxo7, Fbxo11, Fbxo28, Fbxo31, Fbxw11, Kctd13, Klhl7, Klhl15, Rhobtb2, Atxn3, Otud7a, Usp7, Stambp, Usp9x, Usp18, Usp22, Usp27x, Herc1, Cul4b, Cul7, Hace1, Cul3, Itch, Irf2bpl, Lrsam1, Hecw2, Huwe1, Mid2, Nhlrc1, Mid1, Nedd4l, Magel2, Rnf125, Prkn, Rnf170, Rnf168, Trim36, Stub1, Rnf216, Traf7, Trim2, Trim37, Trip12, Ube3a, Ubr7, Psmc3, Psmd12, Psmb1

Caption: Genetic lesions identified in patients with NDD may affect any stage of the UPS pathway. UPS-related genes disrupted in NDD encode various components of the ubiquitin-conjugation system including E1 ubiquitin-activating enzymes (1), E3 ubiquitin ligases (2), Cullin-RING-type E3 ubiquitin ligases (3), proteasome subunits (4) and deubiquitinating enzymes (5), as indicated.
Paper: Neurodevelopmental Disorders (NDD) Caused by Genomic Alterations of the Ubiquitin-Proteasome System (UPS): the Possible Contribution of Immune Dysregulation to Disease Pathogenesis. Frédéric Ebstein, et al. Front Mol Neurosci. 2021;14:733012. PMC8455891, F1
Pathway figure: Neurodevelopmental Disorders (NDD) Caused by Genomic Alterations of the Ubiquitin-Proteasome System (UPS): the Possible Contribution of Immune Dysregulation to Disease Pathogenesis
